Acetaldehyde
Canis lupus familiaris, Comparative Toxicogenomics Database, MeSH D000079

Effects on cell and tissue processes:
- Acetaldehyde results in increased vasoconstriction, in Ear, Arteries (PMID 1798978, 2905902)
- bunazosin inhibits the reaction [Acetaldehyde results in increased vasoconstriction], in Ear, Arteries (PMID 2905902)
- Cocaine promotes the reaction [Acetaldehyde results in increased vasoconstriction], in Ear, Arteries (PMID 1798978)
- Imipramine promotes the reaction [Acetaldehyde results in increased vasoconstriction], in Ear, Arteries (PMID 2905902)
- Tyramine affects the reaction [Acetaldehyde results in increased vasoconstriction], in Ear, Arteries (PMID 2905902)
